A compound

[Properties]
Formula: C19H12
Exact mass: 240.0939
Mol weight: 240.2986

Name of this compound: 11H-Benz[bc]aceanthrylene
KEGG compound C19335

[Cross-references]
CAS: 202-94-8
PubChem: 124490007
ChEBI: 82395
